# HutC - Vibrionales

Organism: Vibrionales
Source: RegPrecise 3
Regulator type: Transcription factor
Regulation mode: repressor
Genomes: Vibrio vulnificus CMCP6 (5 genes); Vibrio parahaemolyticus RIMD 2210633 (5 genes); Vibrio cholerae O1 biovar eltor str. N16961 (5 genes); Photobacterium profundum SS9 (5 genes); Vibrio fischeri ES114 (5 genes); Vibrio angustum S14 (5 genes); Vibrio salmonicida LFI1238 (5 genes); Vibrio shilonii AK1 (5 genes); Vibrio splendidus LGP32 (6 genes); Vibrio harveyi ATCC BAA-1116 (5 genes)
Most common sites: TTATTTGTATATACATTTAA, TTATTTGTATAGTCAATTTA, TTATTTGTATATACATTTAG, CTATTTGTATAGTCAATTAG, GTATTTGTATAGTCAATTTA, TTATTTGTATATACATTTGA

Regulated gene orthologs, most conserved first:
- hutI (Imidazolonepropionase (EC 3.5.2.7)): 10 of 10 genomes (VV1_2392, VP1276, VC1205, PBPRA2170, VF_A0453, VAS14_08550, VSAL_II0705, VSAK1_17057, VS_1219, VIBHAR_02075)
- hutG2 (Formiminoglutamase (EC 3.5.3.8)): 10 of 10 genomes (VV1_2391, VP1275, VC1204, PBPRA2171, VF_A0452, VAS14_08545, VSAL_II0706, VSAK1_17062, VS_1218, VIBHAR_02074)
- hutU (Urocanate hydratase (EC 4.2.1.49)): 10 of 10 genomes (VV1_2390, VP1274, VC1203, PBPRA2172, VF_A0451, VAS14_08540, VSAL_II0707, VSAK1_17067, VS_1217, VIBHAR_02073)
- hutH (Histidine ammonia-lyase (EC 4.3.1.3)): 10 of 10 genomes (VV1_2389, VP1273, VC1202, PBPRA2173, VF_A0450, VAS14_08535, VSAL_II0708, VSAK1_17072, VS_1216, VIBHAR_02072)
- hutC (Histidine utilization repressor, GntR family): 10 of 10 genomes (VV1_2393, VP1277, VC1206, PBPRA2169, VF_A0454, VAS14_08555, VSAL_II0704, VSAK1_17047, VS_1220, VIBHAR_02076)
- hutH2 (Histidine ammonia-lyase ( EC:4.3.1.3 )): 1 of 10 genomes (VS_1215)

Biological process: Histidine utilization
Effector: cis-Urocanic acid
Regulator family: GntR/Others
